Organism: Homo sapiens

Regulation collected from pathway and interaction resources:
1. AR (Androgen receptor) regulates transcription of [this gene product] [HTRIdb; PMID 20610535]

Intercellular roles and location: cell surface, cell surface enzyme, ecm, intracellular, plasma membrane, transmembrane, transmembrane predicted

Target: ART3
Identifier: Q13508
Protein name: Ecto-ADP-ribosyltransferase 3